A drug

Properties:
  Formula: C16H23N5O
  Exact mass: 301.1903
  Mol weight: 301.39

Efficacy:
  Prokinetic, Serotonin receptor agonist

Targets:
  HTR4

Pathways of the targets:
  Neuroactive ligand-receptor interaction (hsa04080)
  Serotonergic synapse (hsa04726)

Metabolism:
  Enzyme: UGT

Class:
  Gastrointestinal agent
  DG01559  5-HT4-receptor antagonist
  Metabolizing enzyme substrate
  DG02924  UGT substrate

The drug described above: Tegaserod (USAN/INN)
KEGG drug D06056

Classification:
  Anatomical Therapeutic Chemical (ATC) classification > A ALIMENTARY TRACT AND METABOLISM > A06 DRUGS FOR CONSTIPATION > A06A DRUGS FOR CONSTIPATION > A06AX Other drugs for constipation > A06AX06 Tegaserod
  Drug groups > Gastrointestinal agent > DG01559  5-HT4-receptor antagonist > DG00081  Tegaserod
  Drug groups > Metabolizing enzyme substrate > DG02924  UGT substrate > DG00081  Tegaserod
  Target-based classification of drugs > G Protein-coupled receptors > Rhodopsin family > Serotonin > HTR4
  Drug metabolizing enzymes and transporters [br08309.html] > Drug metabolizing enzymes

Comment:
  Treatment of gastrointestinal motility disorders
  ATC code: A06AX06
  Chemical structure group: DG00081

Cross-references:
  CAS: 145158-71-0
  PubChem: 47207714
  ChEBI: 51043
  LigandBox: D06056
